microRNA: hsa-miR-4514
Species: Mus musculus
Database: miRTarBase
Content: experimentally tested microRNA to target interactions; genes are those of the organism named

Weak evidence from HITS-CLIP聽, PMID 24038734 (3):
- Pdcd1 (programmed cell death 1)
- Rgs4 (regulator of G-protein signaling 4)
- Serpine1 (serine (or cysteine) peptidase inhibitor, clade E, member 1)
